Organism: Agathobacter rectalis (strain ATCC 33656 / DSM 3377 / JCM 17463 / KCTC 5835 / VPI 0990) (Eubacterium rectale)

Sub-pathway: CoA from (R)-pantothenate
Step 1 of 5: Type III pantothenate kinase, gene coaX (EUBREC_0060), UniProt C4Z9L7, EC 2.7.1.33
  (R)-pantothenate + ATP = (R)-4'-phosphopantothenate + ADP + H(+) [RHEA:16373]
  Cofactors: NH4(+), K(+)
  Location: Cytoplasm
  Evidence for the pathway: by sequence model
Step 4 of 5: Phosphopantetheine adenylyltransferase, gene coaD (EUBREC_1678), UniProt C4Z9Y1, EC 2.7.7.3
  (R)-4'-phosphopantetheine + ATP + H(+) = 3'-dephospho-CoA + diphosphate [RHEA:19801]
  Cofactors: Mg(2+)
  Location: Cytoplasm
  Function: Reversibly transfers an adenylyl group from ATP to 4'-phosphopantetheine, yielding dephospho-CoA (dPCoA) and pyrophosphate.
  Evidence for the pathway: by sequence model

Pathway: coenzyme A biosynthesis (cofactor biosynthesis) in Agathobacter rectalis (strain ATCC 33656 / DSM 3377 / JCM 17463 / KCTC 5835 / VPI 0990) (Eubacterium rectale).
